Candidate Homo sapiens genes, from OCR of the figure and alias matching: FASLG, CPS1, CYP21A2, PM20D1, HYCC1, IL2RA, ISG20

Caption: (A) In mouse acute liver injury related to acetaminophen (APAP) or Fas-L, CPS1 is taken up by monocytes which leads to their M2 polarization. A similar effect is observed upon administering recombinant mutant CPS1 (rCPS1 T471N). The M2 monocytes can then home to the injured liver to become Kupffer cell tissue macrophages that protect the liver from injury. Potential nuclear localization of CPS1, as shown schematically, remains to be validated. (B) Two potential pathways by which CPS1 is involved in cancer immune modulation: (Pathway 1, left panel) Ammonia accumulation related pathway. CPS1 downregulation contributes to ammonia accumulation in the tumor microenvironment (TME) due to impaired urea cycle function as occurs in some cancers like hepatocellular carcinoma (HCC) and colorectal cancer (CRC). The elevated ammonia leads to several downstream effects that decrease T cell number and function. (Pathway 2, right panel) Tumor cell metabolic reprograming related pathway. CPS1 downregulation in HCC leads to fatty acid oxidation (FAO) increase and promote tumor cell growing by providing ATP. By contrast, CPS1 upregulation in non-small cell lung carcinoma (NSCLC) increases pyrimidine synthesis thereby promoting tumor proliferation. Metabolic reprograming enables tumor cell growth by outcompeting the immune cells for nutrition, coupled with the increase in metabolic byproducts that can lead to suppression of T cell function and number, or to increased M2 polarization thereby promoting tumor growth. [Diagram was created using BioRender]
Paper: CPS1: A multi-purpose mitochondrial enzyme, bile protein, acute liver injury biomarker, and cytokine. Lu Chen, et al. Gut. 2026 Feb 02;NA(NA). PMC13100977, F4
Pathway figure: CPS1 as an immune modulator in liver injury and cancer
